CASP2 (caspase 2, apoptosis-related cysteine peptidase)
Signalling relations curated in SPIKE. Organism: Homo sapiens.

Member of: PIDDosome (complex); DNA-PK-PIDDosome (complex); caspases, initiator (family)
Upstream: CASP3 activates (+) CASP2 by proteolytic processing [Slee 1999, PMID 9922454] [Li 1997, PMID 9261102]
Upstream: PIDD1 activates (+) CASP2 by physical interaction [Tinel 2004, PMID 15073321]
Upstream: PRKDC activates (+) CASP2 by phosphorylation [Shi 2009, PMID 19203584]
Upstream: CRADD activates (+) CASP2 by physical interaction [Chou 1998, PMID 9695946] [Duan 1997, PMID 8985253]
Upstream: CK2 inhibits (-) CASP2 by phosphorylation [Shin 2005, PMID 16193064]
Upstream: AR inhibits (-) CASP2 by transcription regulation [Rokhlin 2005, PMID 16007156]
Downstream: CASP2 activates (+) CYCS. promotes release from mitochondria to cytosol [Guo 2002, PMID 11832478]
Downstream: CASP2 activates (+) DIABLO. promotes release from mitochondria to cytosol [Guo 2002, PMID 11832478]
Downstream: CASP2 activates (+) AIFM1. promotes release from mitochondria to cytosol [Guo 2002, PMID 11832478]
Downstream: CASP2 activates (+) RIPK1 by physical interaction [Lamkanfi 2005, PMID 15590671]
Downstream: CASP2 activates (+) BID by proteolytic processing [Guo 2002, PMID 11832478]
Downstream: CASP2 inhibits (-) GOLGA3 by proteolytic processing [Mancini 2000, PMID 10791974]
Downstream: CASP2 activates (+) TRAF2 by physical interaction [Lamkanfi 2005, PMID 15590671]
Downstream: CASP2 activates (+) CASP8 by proteolytic processing [Shin 2005, PMID 16193064] [Lin 2004, PMID 15262979]
Interacts with: NOD1 (IP) [PMID 16189514]; CCND3 (IP) [PMID 16189514]; CASP7 (IP) [PMID 16189514]; CASP2 (Y2H) [PMID 11156409]; CASP2 (Y2H) [PMID 11156409]; BID (IP) [PMID 16189514]; NOL3 (IP) [PMID 16189514]; PIDD1 (IP) [PMID 16189514, 16652156]; DCTN1 (IP) [PMID 16189514]; CRADD (IP) [PMID 8985253, 11156409, 16189514]; PRKDC (IP) [PMID 19203584]